KPNA4: pathway-derived functional interactions
Reactome functional interaction network. Organism: Homo sapiens.

KPNA4 is acted on by [catalysis] AAAS, NDC1, NUP107, NUP133, NUP153, NUP155, NUP160, NUP188, NUP205, NUP210, NUP214, NUP35, NUP37, NUP42, NUP43, NUP50, NUP54, NUP58, NUP62, NUP85, NUP88, NUP93, NUP98, POM121, POM121C, RAE1, RANBP2, SEC13, SEH1L, TPR.
KPNA4 is inhibited by (-) [inhibition] ISG15.